A mathematical model (Mammalia)

160. Transition CamT_Ca3_ABC to CamR_Ca3_ABC : CamT_Ca3_ABC => CamR_Ca3_ABC
   rate = Spine * K_CamT_to_R_Ca3 * CamT_Ca3_ABC
161. Transition CamT_Ca3_ABD to CamR_Ca3_ABD : CamT_Ca3_ABD => CamR_Ca3_ABD
   rate = Spine * K_CamT_to_R_Ca3 * CamT_Ca3_ABD
162. Transition CamT_Ca3_ACD to CamR_Ca3_ACD : CamT_Ca3_ACD => CamR_Ca3_ACD
   rate = Spine * K_CamT_to_R_Ca3 * CamT_Ca3_ACD
163. Transition CamT_Ca3_BCD to CamR_Ca3_BCD : CamT_Ca3_BCD => CamR_Ca3_BCD
   rate = Spine * K_CamT_to_R_Ca3 * CamT_Ca3_BCD
164. Transition CamR_Ca4_ABCD to CamT_Ca4_ABCD : CamR_Ca4_ABCD => CamT_Ca4_ABCD
   rate = Spine * K_CamR_to_T_Ca4 * CamR_Ca4_ABCD
165. Transition CamT_Ca4_ABCD to CamR_Ca4_ABCD : CamT_Ca4_ABCD => CamR_Ca4_ABCD
   rate = Spine * K_CamT_to_R_Ca4 * CamT_Ca4_ABCD
166. CamKII binding to CamR : CamR + CaMKII => CamR_CaMKII
   rate = Spine * K_CamR_CaMKII_p_on * CamR * CaMKII
167. CamKII binding to CamR_Ca1_A : CamR_Ca1_A + CaMKII => CamR_Ca1_A_CaMKII
   rate = Spine * K_CamR_CaMKII_p_on * CamR_Ca1_A * CaMKII
168. CamKII binding to CamR_Ca1_B : CamR_Ca1_B + CaMKII => CamR_Ca1_B_CaMKII
   rate = Spine * K_CamR_CaMKII_p_on * CamR_Ca1_B * CaMKII
169. CamKII binding to CamR_Ca1_C : CamR_Ca1_C + CaMKII => CamR_Ca1_C_CaMKII
   rate = Spine * K_CamR_CaMKII_p_on * CamR_Ca1_C * CaMKII
170. CamKII binding to CamR_Ca1_D : CamR_Ca1_D + CaMKII => CamR_Ca1_D_CaMKII
   rate = Spine * K_CamR_CaMKII_p_on * CamR_Ca1_D * CaMKII
171. CamKII binding to CamR_Ca2_AB : CamR_Ca2_AB + CaMKII => CamR_Ca2_AB_CaMKII
   rate = Spine * K_CamR_CaMKII_p_on * CamR_Ca2_AB * CaMKII
172. CamKII binding to CamR_Ca2_AC : CamR_Ca2_AC + CaMKII => CamR_Ca2_AC_CaMKII
   rate = Spine * K_CamR_CaMKII_p_on * CamR_Ca2_AC * CaMKII
173. CamKII binding to CamR_Ca2_AD : CamR_Ca2_AD + CaMKII => CamR_Ca2_AD_CaMKII
   rate = Spine * K_CamR_CaMKII_p_on * CamR_Ca2_AD * CaMKII
174. CamKII binding to CamR_Ca2_BC : CamR_Ca2_BC + CaMKII => CamR_Ca2_BC_CaMKII
   rate = Spine * K_CamR_CaMKII_p_on * CamR_Ca2_BC * CaMKII
175. CamKII binding to CamR_Ca2_BD : CamR_Ca2_BD + CaMKII => CamR_Ca2_BD_CaMKII
   rate = Spine * K_CamR_CaMKII_p_on * CamR_Ca2_BD * CaMKII
176. CamKII binding to CamR_Ca2_CD : CamR_Ca2_CD + CaMKII => CamR_Ca2_CD_CaMKII
   rate = Spine * K_CamR_CaMKII_p_on * CamR_Ca2_CD * CaMKII
177. CamKII binding to CamR_Ca3_ABC : CamR_Ca3_ABC + CaMKII => CamR_Ca3_ABC_CaMKII
   rate = Spine * K_CamR_CaMKII_p_on * CamR_Ca3_ABC * CaMKII
178. CamKII binding to CamR_Ca3_ABD : CamR_Ca3_ABD + CaMKII => CamR_Ca3_ABD_CaMKII
   rate = Spine * K_CamR_CaMKII_p_on * CamR_Ca3_ABD * CaMKII
179. CamKII binding to CamR_Ca3_ACD : CamR_Ca3_ACD + CaMKII => CamR_Ca3_ACD_CaMKII
   rate = Spine * K_CamR_CaMKII_p_on * CamR_Ca3_ACD * CaMKII
180. CamKII binding to CamR_Ca3_BCD : CamR_Ca3_BCD + CaMKII => CamR_Ca3_BCD_CaMKII
   rate = Spine * K_CamR_CaMKII_p_on * CamR_Ca3_BCD * CaMKII
181. CamKII binding to CamR_Ca4_ABCD : CamR_Ca4_ABCD + CaMKII => CamR_Ca4_ABCD_CaMKII
   rate = Spine * K_CamR_CaMKII_p_on * CamR_Ca4_ABCD * CaMKII
182. CamKII dissociating from CamR : CamR_CaMKII => CamR + CaMKII
   rate = Spine * K_CamR_CaMKII_off * CamR_CaMKII
183. CamKII dissociating from CamR_Ca1_A : CamR_Ca1_A_CaMKII => CamR_Ca1_A + CaMKII
   rate = Spine * K_CamR_CaMKII_off * CamR_Ca1_A_CaMKII
184. CamKII dissociating from CamR_Ca1_B : CamR_Ca1_B_CaMKII => CamR_Ca1_B + CaMKII
   rate = Spine * K_CamR_CaMKII_off * CamR_Ca1_B_CaMKII
185. CamKII dissociating from CamR_Ca1_C : CamR_Ca1_C_CaMKII => CamR_Ca1_C + CaMKII
   rate = Spine * K_CamR_CaMKII_off * CamR_Ca1_C_CaMKII
186. CamKII dissociating from CamR_Ca1_D : CamR_Ca1_D_CaMKII => CamR_Ca1_D + CaMKII
   rate = Spine * K_CamR_CaMKII_off * CamR_Ca1_D_CaMKII
187. CamKII dissociating from CamR_Ca2_AB : CamR_Ca2_AB_CaMKII => CamR_Ca2_AB + CaMKII
   rate = Spine * K_CamR_CaMKII_off * CamR_Ca2_AB_CaMKII
188. CamKII dissociating from CamR_Ca2_AC : CamR_Ca2_AC_CaMKII => CamR_Ca2_AC + CaMKII
   rate = Spine * K_CamR_CaMKII_off * CamR_Ca2_AC_CaMKII
189. CamKII dissociating from CamR_Ca2_AD : CamR_Ca2_AD_CaMKII => CamR_Ca2_AD + CaMKII
   rate = Spine * K_CamR_CaMKII_off * CamR_Ca2_AD_CaMKII
190. CamKII dissociating from CamR_Ca2_BC : CamR_Ca2_BC_CaMKII => CamR_Ca2_BC + CaMKII
   rate = Spine * K_CamR_CaMKII_off * CamR_Ca2_BC_CaMKII
191. CamKII dissociating from CamR_Ca2_BD : CamR_Ca2_BD_CaMKII => CamR_Ca2_BD + CaMKII
   rate = Spine * K_CamR_CaMKII_off * CamR_Ca2_BD_CaMKII
192. CamKII dissociating from CamR_Ca2_CD : CamR_Ca2_CD_CaMKII => CamR_Ca2_CD + CaMKII
   rate = Spine * K_CamR_CaMKII_off * CamR_Ca2_CD_CaMKII
193. CamKII dissociating from CamR_Ca3_ABC : CamR_Ca3_ABC_CaMKII => CamR_Ca3_ABC + CaMKII
   rate = Spine * K_CamR_CaMKII_off * CamR_Ca3_ABC_CaMKII
194. CamKII dissociating from CamR_Ca3_ABD : CamR_Ca3_ABD_CaMKII => CamR_Ca3_ABD + CaMKII
   rate = Spine * K_CamR_CaMKII_off * CamR_Ca3_ABD_CaMKII
195. CamKII dissociating from CamR_Ca3_ACD : CamR_Ca3_ACD_CaMKII => CamR_Ca3_ACD + CaMKII
   rate = Spine * K_CamR_CaMKII_off * CamR_Ca3_ACD_CaMKII
196. CamKII dissociating from CamR_Ca3_BCD : CamR_Ca3_BCD_CaMKII => CamR_Ca3_BCD + CaMKII
   rate = Spine * K_CamR_CaMKII_off * CamR_Ca3_BCD_CaMKII
197. CamKII dissociating from CamR_Ca4_ABCD : CamR_Ca4_ABCD_CaMKII => CamR_Ca4_ABCD + CaMKII
   rate = Spine * K_CamR_CaMKII_off * CamR_Ca4_ABCD_CaMKII
198. PP2B binding to CamR : CamR + PP2B => CamR_PP2B
   rate = Spine * K_CamR_PP2B_on * CamR * PP2B
199. PP2B binding to CamR_Ca1_A : CamR_Ca1_A + PP2B => CamR_Ca1_A_PP2B
   rate = Spine * K_CamR_PP2B_on * CamR_Ca1_A * PP2B
200. PP2B binding to CamR_Ca1_B : CamR_Ca1_B + PP2B => CamR_Ca1_B_PP2B
   rate = Spine * K_CamR_PP2B_on * CamR_Ca1_B * PP2B
201. PP2B binding to CamR_Ca1_C : CamR_Ca1_C + PP2B => CamR_Ca1_C_PP2B
   rate = Spine * K_CamR_PP2B_on * CamR_Ca1_C * PP2B
202. PP2B binding to CamR_Ca1_D : CamR_Ca1_D + PP2B => CamR_Ca1_D_PP2B
   rate = Spine * K_CamR_PP2B_on * CamR_Ca1_D * PP2B
203. PP2B binding to CamR_Ca2_AB : CamR_Ca2_AB + PP2B => CamR_Ca2_AB_PP2B
   rate = Spine * K_CamR_PP2B_on * CamR_Ca2_AB * PP2B
204. PP2B binding to CamR_Ca2_AD: CamR_Ca2_AD + PP2B => CamR_Ca2_AD_PP2B
   rate = Spine * K_CamR_PP2B_on * CamR_Ca2_AD * PP2B
205. PP2B binding to CamR_Ca2_BC: CamR_Ca2_BC + PP2B => CamR_Ca2_BC_PP2B
   rate = Spine * K_CamR_PP2B_on * CamR_Ca2_BC * PP2B
206. PP2B binding to CamR_Ca2_BD: CamR_Ca2_BD + PP2B => CamR_Ca2_BD_PP2B
   rate = Spine * K_CamR_PP2B_on * CamR_Ca2_BD * PP2B
207. PP2B binding to CamR_Ca2_CD: CamR_Ca2_CD + PP2B => CamR_Ca2_CD_PP2B
   rate = Spine * K_CamR_PP2B_on * CamR_Ca2_CD * PP2B
208. PP2B binding to CamR_Ca3_ABC: CamR_Ca3_ABC + PP2B => CamR_Ca3_ABC_PP2B
   rate = Spine * K_CamR_PP2B_on * CamR_Ca3_ABC * PP2B
209. PP2B binding to CamR_Ca3_ABD: CamR_Ca3_ABD + PP2B => CamR_Ca3_ABD_PP2B
   rate = Spine * K_CamR_PP2B_on * CamR_Ca3_ABD * PP2B
210. PP2B binding to CamR_Ca3_ACD : CamR_Ca3_ACD + PP2B => CamR_Ca3_ACD_PP2B
   rate = Spine * K_CamR_PP2B_on * CamR_Ca3_ACD * PP2B
211. PP2B binding to CamR_Ca3_BCD : CamR_Ca3_BCD + PP2B => CamR_Ca3_BCD_PP2B
   rate = Spine * K_CamR_PP2B_on * CamR_Ca3_BCD * PP2B
212. PP2B binding to CamR_Ca4_ABCD : CamR_Ca4_ABCD + PP2B => CamR_Ca4_ABCD_PP2B
   rate = Spine * K_CamR_PP2B_on * CamR_Ca4_ABCD * PP2B
213. PP2B dissociating from CamR : CamR_PP2B => CamR + PP2B
   rate = Spine * K_CamR_PP2B_off * CamR_PP2B
214. PP2B dissociating from CamR_Ca1_A : CamR_Ca1_A_PP2B => CamR_Ca1_A + PP2B
   rate = Spine * K_CamR_PP2B_off * CamR_Ca1_A_PP2B
215. PP2B dissociating from CamR_Ca1_B: CamR_Ca1_B_PP2B => CamR_Ca1_B + PP2B
   rate = Spine * K_CamR_PP2B_off * CamR_Ca1_B_PP2B
216. PP2B dissociating from CamR_Ca1_C : CamR_Ca1_C_PP2B => CamR_Ca1_C + PP2B
   rate = Spine * K_CamR_PP2B_off * CamR_Ca1_C_PP2B
217. PP2B dissociating from CamR_Ca1_D : CamR_Ca1_D_PP2B => CamR_Ca1_D + PP2B
   rate = Spine * K_CamR_PP2B_off * CamR_Ca1_D_PP2B
218. PP2B dissociating from CamR_Ca2_AB: CamR_Ca2_AB_PP2B => CamR_Ca2_AB + PP2B
   rate = Spine * K_CamR_PP2B_off * CamR_Ca2_AB_PP2B
219. PP2B dissociating from CamR_Ca2_AC : CamR_Ca2_AC_PP2B => CamR_Ca2_AC + PP2B
   rate = Spine * K_CamR_PP2B_off * CamR_Ca2_AC_PP2B
220. PP2B dissociating from CamR_Ca2_AD : CamR_Ca2_AD_PP2B => CamR_Ca2_AD + PP2B
   rate = Spine * K_CamR_PP2B_off * CamR_Ca2_AD_PP2B
221. PP2B dissociating from CamR_Ca2_BC : CamR_Ca2_BC_PP2B => CamR_Ca2_BC + PP2B
   rate = Spine * K_CamR_PP2B_off * CamR_Ca2_BC_PP2B
222. PP2B dissociating from CamR_Ca2_BD : CamR_Ca2_BD_PP2B => CamR_Ca2_BD + PP2B
   rate = Spine * K_CamR_PP2B_off * CamR_Ca2_BD_PP2B
223. PP2B dissociating from CamR_Ca2_CD : CamR_Ca2_CD_PP2B => CamR_Ca2_CD + PP2B
   rate = Spine * K_CamR_PP2B_off * CamR_Ca2_CD_PP2B
224. PP2B dissociating from CamR_Ca3_ABC : CamR_Ca3_ABC_PP2B => CamR_Ca3_ABC + PP2B
   rate = Spine * K_CamR_PP2B_off * CamR_Ca3_ABC_PP2B
225. PP2B dissociating from CamR_Ca3_ABD : CamR_Ca3_ABD_PP2B => CamR_Ca3_ABD + PP2B
   rate = Spine * K_CamR_PP2B_off * CamR_Ca3_ABD_PP2B
226. PP2B dissociating from CamR_Ca3_ACD : CamR_Ca3_ACD_PP2B => CamR_Ca3_ACD + PP2B
   rate = Spine * K_CamR_PP2B_off * CamR_Ca3_ACD_PP2B
227. PP2B dissociating from CamR_Ca3_BCD : CamR_Ca3_BCD_PP2B => CamR_Ca3_BCD + PP2B
   rate = Spine * K_CamR_PP2B_off * CamR_Ca3_BCD_PP2B
228. PP2B dissociating from CamR_Ca4_ABCD : CamR_Ca4_ABCD_PP2B => CamR_Ca4_ABCD + PP2B
   rate = Spine * K_CamR_PP2B_off * CamR_Ca4_ABCD_PP2B
229. Ca binding to CamR_CamKII site A : CamR_CaMKII + Ca => CamR_Ca1_A_CaMKII
   rate = Spine * K_Cam_Ca_on * CamR_CaMKII * Ca
230. Ca binding to CamR_CamKII site B : CamR_CaMKII + Ca => CamR_Ca1_B_CaMKII
   rate = Spine * K_Cam_Ca_on * CamR_CaMKII * Ca
231. Ca binding to CamR_CamKII site C : CamR_CaMKII + Ca => CamR_Ca1_C_CaMKII
   rate = Spine * K_Cam_Ca_on * CamR_CaMKII * Ca
232. Ca binding to CamR_CamKII site D : CamR_CaMKII + Ca => CamR_Ca1_D_CaMKII
   rate = Spine * K_Cam_Ca_on * CamR_CaMKII * Ca
233. Ca dissociating from CamR_Ca1_CamKII site A : CamR_Ca1_A_CaMKII => CamR_CaMKII + Ca
   rate = Spine * K_CamR_Ca_A_off * CamR_Ca1_A_CaMKII
234. Ca dissociating from CamR_Ca1_CamKII site C : CamR_Ca1_C_CaMKII => CamR_CaMKII + Ca
   rate = Spine * K_CamR_Ca_C_off * CamR_Ca1_C_CaMKII
235. Ca dissociating from CamR_Ca1_CamKII site D : CamR_Ca1_D_CaMKII => CamR_CaMKII + Ca
   rate = Spine * K_CamR_Ca_D_off * CamR_Ca1_D_CaMKII
236. Ca binding to CamR_Ca1_A_CamKII site B : CamR_Ca1_A_CaMKII + Ca => CamR_Ca2_AB_CaMKII
   rate = Spine * K_Cam_Ca_on * CamR_Ca1_A_CaMKII * Ca
237. Ca binding to CamR_Ca1_A_CamKII site C : CamR_Ca1_A_CaMKII + Ca => CamR_Ca2_AC_CaMKII
   rate = Spine * K_Cam_Ca_on * CamR_Ca1_A_CaMKII * Ca
238. Ca binding to CamR_Ca1_A_CamKII site D : CamR_Ca1_A_CaMKII + Ca => CamR_Ca2_AD_CaMKII
   rate = Spine * K_Cam_Ca_on * CamR_Ca1_A_CaMKII * Ca
239. Ca binding to CamR_Ca1_B_CamKII site A : CamR_Ca1_B_CaMKII + Ca => CamR_Ca2_AB_CaMKII
   rate = Spine * K_Cam_Ca_on * CamR_Ca1_B_CaMKII * Ca
240. Ca binding to CamR_Ca1_B_CamKII site C : CamR_Ca1_B_CaMKII + Ca => CamR_Ca2_BC_CaMKII
   rate = Spine * K_Cam_Ca_on * CamR_Ca1_B_CaMKII * Ca
241. Ca binding to CamR_Ca1_B_CamKII site D : CamR_Ca1_B_CaMKII + Ca => CamR_Ca2_BD_CaMKII
   rate = Spine * K_Cam_Ca_on * CamR_Ca1_B_CaMKII * Ca
242. Ca binding to CamR_Ca1_C_CamKII site A : CamR_Ca1_C_CaMKII + Ca => CamR_Ca2_AC_CaMKII
   rate = Spine * K_Cam_Ca_on * CamR_Ca1_C_CaMKII * Ca
243. Ca binding to CamR_Ca1_C_CamKII site B : CamR_Ca1_C_CaMKII + Ca => CamR_Ca2_BC_CaMKII
   rate = Spine * K_Cam_Ca_on * CamR_Ca1_C_CaMKII * Ca
244. Ca binding to CamR_Ca1_C_CamKII site D : CamR_Ca1_C_CaMKII + Ca => CamR_Ca2_CD_CaMKII
   rate = Spine * K_Cam_Ca_on * CamR_Ca1_C_CaMKII * Ca
245. Ca binding to CamR_Ca1_D_CamKII site A : CamR_Ca1_D_CaMKII + Ca => CamR_Ca2_AD_CaMKII
   rate = Spine * K_Cam_Ca_on * CamR_Ca1_D_CaMKII * Ca
246. Ca binding to CamR_Ca1_D_CamKII site B : CamR_Ca1_D_CaMKII + Ca => CamR_Ca2_BD_CaMKII
   rate = Spine * K_Cam_Ca_on * CamR_Ca1_D_CaMKII * Ca
247. Ca binding to CamR_Ca1_D_CamKII site C : CamR_Ca1_D_CaMKII + Ca => CamR_Ca2_CD_CaMKII
   rate = Spine * K_Cam_Ca_on * CamR_Ca1_D_CaMKII * Ca
248. Ca dissociating from CamR_Ca2_AB_CamKII site A : CamR_Ca2_AB_CaMKII => CamR_Ca1_B_CaMKII + Ca
   rate = Spine * K_CamR_Ca_A_off * CamR_Ca2_AB_CaMKII
249. Ca dissociating from CamR_Ca2_AB_CamKII site B : CamR_Ca2_AB_CaMKII => CamR_Ca1_A_CaMKII + Ca
   rate = Spine * K_CamR_Ca_B_off * CamR_Ca2_AB_CaMKII
250. Ca dissociating from CamR_Ca2_AC_CamKII site A : CamR_Ca2_AC_CaMKII => CamR_Ca1_C_CaMKII + Ca
   rate = Spine * K_CamR_Ca_A_off * CamR_Ca2_AC_CaMKII
251. Ca dissociating from CamR_Ca2_AC_CamKII site C : CamR_Ca2_AC_CaMKII => CamR_Ca1_A_CaMKII + Ca
   rate = Spine * K_CamR_Ca_C_off * CamR_Ca2_AC_CaMKII
252. Ca dissociating from CamR_Ca2_AD_CamKII site A : CamR_Ca2_AD_CaMKII => CamR_Ca1_D_CaMKII + Ca
   rate = Spine * K_CamR_Ca_A_off * CamR_Ca2_AD_CaMKII
253. Ca dissociating from CamR_Ca2_AD_CamKII site D : CamR_Ca2_AD_CaMKII => CamR_Ca1_A_CaMKII + Ca
   rate = Spine * K_CamR_Ca_D_off * CamR_Ca2_AD_CaMKII
254. Ca dissociating from CamR_Ca2_BC_CamKII site B : CamR_Ca2_BC_CaMKII => CamR_Ca1_C_CaMKII + Ca
   rate = Spine * K_CamR_Ca_B_off * CamR_Ca2_BC_CaMKII
255. Ca dissociating from CamR_Ca2_BC_CamKII site C : CamR_Ca2_BC_CaMKII => CamR_Ca1_B_CaMKII + Ca
   rate = Spine * K_CamR_Ca_C_off * CamR_Ca2_BC_CaMKII
256. Ca dissociating from CamR_Ca2_BD_CamKII site B : CamR_Ca2_BD_CaMKII => CamR_Ca1_D_CaMKII + Ca
   rate = Spine * K_CamR_Ca_B_off * CamR_Ca2_BD_CaMKII
257. Ca dissociating from CamR_Ca2_BD_CamKII site D : CamR_Ca2_BD_CaMKII => CamR_Ca1_B_CaMKII + Ca
   rate = Spine * K_CamR_Ca_D_off * CamR_Ca2_BD_CaMKII
258. Ca dissociating from CamR_Ca2_CD_CamKII site C : CamR_Ca2_CD_CaMKII => CamR_Ca1_D_CaMKII + Ca
   rate = Spine * K_CamR_Ca_C_off * CamR_Ca2_CD_CaMKII
259. Ca dissociating from CamR_Ca2_CD_CamKII site D : CamR_Ca2_CD_CaMKII => CamR_Ca1_C_CaMKII + Ca
   rate = Spine * K_CamR_Ca_D_off * CamR_Ca2_CD_CaMKII
260. Ca binding to CamR_Ca2_AB_CamKII site C : CamR_Ca2_AB_CaMKII + Ca => CamR_Ca3_ABC_CaMKII
   rate = Spine * K_Cam_Ca_on * CamR_Ca2_AB_CaMKII * Ca
261. Ca binding to CamR_Ca2_AB_CamKII site D : CamR_Ca2_AB_CaMKII + Ca => CamR_Ca3_ABD_CaMKII
   rate = Spine * K_Cam_Ca_on * CamR_Ca2_AB_CaMKII * Ca
262. Ca binding to CamR_Ca2_AC_CamKII site B : CamR_Ca2_AC_CaMKII + Ca => CamR_Ca3_ABC_CaMKII
   rate = Spine * K_Cam_Ca_on * CamR_Ca2_AC_CaMKII * Ca
263. Ca binding to CamR_Ca2_AC_CamKII site D : CamR_Ca2_AC_CaMKII + Ca => CamR_Ca3_ACD_CaMKII
   rate = Spine * K_Cam_Ca_on * CamR_Ca2_AC_CaMKII * Ca
264. Ca binding to CamR_Ca2_AD_CamKII site B : CamR_Ca2_AD_CaMKII + Ca => CamR_Ca3_ABD_CaMKII
   rate = Spine * K_Cam_Ca_on * CamR_Ca2_AD_CaMKII * Ca
265. Ca binding to CamR_Ca2_AD_CamKII site C : CamR_Ca2_AD_CaMKII + Ca => CamR_Ca3_ACD_CaMKII
   rate = Spine * K_Cam_Ca_on * CamR_Ca2_AD_CaMKII * Ca
266. Ca binding to CamR_Ca2_BC_CamKII site A : CamR_Ca2_BC_CaMKII + Ca => CamR_Ca3_ABC_CaMKII
   rate = Spine * K_Cam_Ca_on * CamR_Ca2_BC_CaMKII * Ca
267. Ca binding to CamR_Ca2_BC_CamKII site D : CamR_Ca2_BC_CaMKII + Ca => CamR_Ca3_BCD_CaMKII
   rate = Spine * K_Cam_Ca_on * CamR_Ca2_BC_CaMKII * Ca
268. Ca binding to CamR_Ca2_BD_CamKII site A : CamR_Ca2_BD_CaMKII + Ca => CamR_Ca3_ABD_CaMKII
   rate = Spine * K_Cam_Ca_on * CamR_Ca2_BD_CaMKII * Ca
269. Ca binding to CamR_Ca2_BD_CamKII site C : CamR_Ca2_BD_CaMKII + Ca => CamR_Ca3_BCD_CaMKII
   rate = Spine * K_Cam_Ca_on * CamR_Ca2_BD_CaMKII * Ca
270. Ca binding to CamR_Ca2_CD_CamKII site A : CamR_Ca2_CD_CaMKII + Ca => CamR_Ca3_ACD_CaMKII
   rate = Spine * K_Cam_Ca_on * CamR_Ca2_CD_CaMKII * Ca
271. Ca binding to CamR_Ca2_CD_CamKII site B : CamR_Ca2_CD_CaMKII + Ca => CamR_Ca3_BCD_CaMKII
   rate = Spine * K_Cam_Ca_on * CamR_Ca2_CD_CaMKII * Ca
272. Ca dissociating from CamR_Ca3_ABC_CamKII site C : CamR_Ca3_ABC_CaMKII => CamR_Ca2_AB_CaMKII + Ca
   rate = Spine * K_CamR_Ca_C_off * CamR_Ca3_ABC_CaMKII
273. Ca dissociating from CamR_Ca3_ABC_CamKII site B : CamR_Ca3_ABC_CaMKII => CamR_Ca2_AC_CaMKII + Ca
   rate = Spine * K_CamR_Ca_B_off * CamR_Ca3_ABC_CaMKII
274. Ca dissociating from CamR_Ca3_ABC_CamKII site A : CamR_Ca3_ABC_CaMKII => CamR_Ca2_BC_CaMKII + Ca
   rate = Spine * K_CamR_Ca_A_off * CamR_Ca3_ABC_CaMKII
275. Ca dissociating from CamR_Ca3_ABD_CamKII site D : CamR_Ca3_ABD_CaMKII => CamR_Ca2_AB_CaMKII + Ca
   rate = Spine * K_CamR_Ca_D_off * CamR_Ca3_ABD_CaMKII
276. Ca dissociating from CamR_Ca3_ABD_CamKII site B : CamR_Ca3_ABD_CaMKII => CamR_Ca2_AD_CaMKII + Ca
   rate = Spine * K_CamR_Ca_B_off * CamR_Ca3_ABD_CaMKII
277. Ca dissociating from CamR_Ca3_ABD_CamKII site A : CamR_Ca3_ABD_CaMKII => CamR_Ca2_BD_CaMKII + Ca
   rate = Spine * K_CamR_Ca_A_off * CamR_Ca3_ABD_CaMKII
278. Ca dissociating from CamR_Ca3_ACD_CamKII site D : CamR_Ca3_ACD_CaMKII => CamR_Ca2_AC_CaMKII + Ca
   rate = Spine * K_CamR_Ca_D_off * CamR_Ca3_ACD_CaMKII
279. Ca dissociating from CamR_Ca3_ACD_CamKII site C : CamR_Ca3_ACD_CaMKII => CamR_Ca2_AD_CaMKII + Ca
   rate = Spine * K_CamR_Ca_C_off * CamR_Ca3_ACD_CaMKII
280. Ca dissociating from CamR_Ca3_ACD_CamKII site A : CamR_Ca3_ACD_CaMKII => CamR_Ca2_CD_CaMKII + Ca
   rate = Spine * K_CamR_Ca_A_off * CamR_Ca3_ACD_CaMKII
281. Ca dissociating from CamR_Ca3_BCD_CamKII site D : CamR_Ca3_BCD_CaMKII => CamR_Ca2_BC_CaMKII + Ca
   rate = Spine * K_CamR_Ca_D_off * CamR_Ca3_BCD_CaMKII
282. Ca dissociating from CamR_Ca3_BCD_CamKII site C : CamR_Ca3_BCD_CaMKII => CamR_Ca2_BD_CaMKII + Ca
   rate = Spine * K_CamR_Ca_C_off * CamR_Ca3_BCD_CaMKII
283. Ca dissociating from CamR_Ca3_BCD_CamKII site B : CamR_Ca3_BCD_CaMKII => CamR_Ca2_CD_CaMKII + Ca
   rate = Spine * K_CamR_Ca_B_off * CamR_Ca3_BCD_CaMKII
284. Ca binding to CamR_Ca3_BCD_CamKII site A : CamR_Ca3_BCD_CaMKII + Ca => CamR_Ca4_ABCD_CaMKII
   rate = Spine * K_Cam_Ca_on * CamR_Ca3_BCD_CaMKII * Ca
285. Ca binding to CamR_Ca3_ACD_CamKII site B : CamR_Ca3_ACD_CaMKII + Ca => CamR_Ca4_ABCD_CaMKII
   rate = Spine * K_Cam_Ca_on * CamR_Ca3_ACD_CaMKII * Ca
286. Ca binding to CamR_Ca3_ABD_CamKII site C : CamR_Ca3_ABD_CaMKII + Ca => CamR_Ca4_ABCD_CaMKII
   rate = Spine * K_Cam_Ca_on * CamR_Ca3_ABD_CaMKII * Ca
287. Ca binding to CamR_Ca3_ABC_CamKII site D : CamR_Ca3_ABC_CaMKII + Ca => CamR_Ca4_ABCD_CaMKII
   rate = Spine * K_Cam_Ca_on * CamR_Ca3_ABC_CaMKII * Ca
288. Ca dissociating from CamR_Ca4_ABCD_CamKII site A : CamR_Ca4_ABCD_CaMKII => CamR_Ca3_BCD_CaMKII + Ca
   rate = Spine * K_CamR_Ca_A_off * CamR_Ca4_ABCD_CaMKII
289. Ca dissociating from CamR_Ca4_ABCD_CamKII site B : CamR_Ca4_ABCD_CaMKII => CamR_Ca3_ACD_CaMKII + Ca
   rate = Spine * K_CamR_Ca_B_off * CamR_Ca4_ABCD_CaMKII
290. Ca dissociating from CamR_Ca4_ABCD_CamKII site C : CamR_Ca4_ABCD_CaMKII => CamR_Ca3_ABD_CaMKII + Ca
   rate = Spine * K_CamR_Ca_C_off * CamR_Ca4_ABCD_CaMKII
291. Ca dissociating from CamR_Ca4_ABCD_CamKII site D : CamR_Ca4_ABCD_CaMKII => CamR_Ca3_ABC_CaMKII + Ca
   rate = Spine * K_CamR_Ca_D_off * CamR_Ca4_ABCD_CaMKII
292. Ca binding to CamR_PP2B site A : CamR_PP2B + Ca => CamR_Ca1_A_PP2B
   rate = Spine * K_Cam_Ca_on * CamR_PP2B * Ca
293. Ca binding to CamR_PP2B site B : CamR_PP2B + Ca => CamR_Ca1_B_PP2B
   rate = Spine * K_Cam_Ca_on * CamR_PP2B * Ca
294. Ca binding to CamR_PP2B site C : CamR_PP2B + Ca => CamR_Ca1_C_PP2B
   rate = Spine * K_Cam_Ca_on * CamR_PP2B * Ca
295. Ca binding to CamR_PP2B site D : CamR_PP2B + Ca => CamR_Ca1_D_PP2B
   rate = Spine * K_Cam_Ca_on * CamR_PP2B * Ca
296. Ca dissociating from CamR_Ca1_A_PP2B site A : CamR_Ca1_A_PP2B => CamR_PP2B + Ca
   rate = Spine * K_CamR_Ca_A_off * CamR_Ca1_A_PP2B
297. Ca dissociating from CamR_Ca1_B_PP2B site B : CamR_Ca1_B_PP2B => CamR_PP2B + Ca
   rate = Spine * K_CamR_Ca_B_off * CamR_Ca1_B_PP2B
298. Ca dissociating from CamR_Ca1_C_PP2B site C : CamR_Ca1_C_PP2B => CamR_PP2B + Ca
   rate = Spine * K_CamR_Ca_C_off * CamR_Ca1_C_PP2B
299. Ca dissociating from CamR_Ca1_D_PP2B site D : CamR_Ca1_D_PP2B => CamR_PP2B + Ca
   rate = Spine * K_CamR_Ca_D_off * CamR_Ca1_D_PP2B
300. Ca binding to CamR_Ca1_A_PP2B site B : CamR_Ca1_A_PP2B + Ca => CamR_Ca2_AB_PP2B
   rate = Spine * K_Cam_Ca_on * CamR_Ca1_A_PP2B * Ca
301. Ca binding to CamR_Ca1_A_PP2B site C : CamR_Ca1_A_PP2B + Ca => CamR_Ca2_AC_PP2B
   rate = Spine * K_Cam_Ca_on * CamR_Ca1_A_PP2B * Ca
302. Ca binding to CamR_Ca1_A_PP2B site D : CamR_Ca1_A_PP2B + Ca => CamR_Ca2_AD_PP2B
   rate = Spine * K_Cam_Ca_on * CamR_Ca1_A_PP2B * Ca
303. Ca binding to CamR_Ca1_B_PP2B site A : CamR_Ca1_B_PP2B + Ca => CamR_Ca2_AB_PP2B
   rate = Spine * K_Cam_Ca_on * CamR_Ca1_B_PP2B * Ca
304. Ca binding to CamR_Ca1_B_PP2B site C : CamR_Ca1_B_PP2B + Ca => CamR_Ca2_BC_PP2B
   rate = Spine * K_Cam_Ca_on * CamR_Ca1_B_PP2B * Ca
305. Ca binding to CamR_Ca1_B_PP2B site D : CamR_Ca1_B_PP2B + Ca => CamR_Ca2_BD_PP2B
   rate = Spine * K_Cam_Ca_on * CamR_Ca1_B_PP2B * Ca
306. Ca binding to CamR_Ca1_C_PP2B site A : CamR_Ca1_C_PP2B + Ca => CamR_Ca2_AC_PP2B
   rate = Spine * K_Cam_Ca_on * CamR_Ca1_C_PP2B * Ca
307. Ca binding to CamR_Ca1_C_PP2B site B : CamR_Ca1_C_PP2B + Ca => CamR_Ca2_BC_PP2B
   rate = Spine * K_Cam_Ca_on * CamR_Ca1_C_PP2B * Ca
308. Ca binding to CamR_Ca1_C_PP2B site D : CamR_Ca1_C_PP2B + Ca => CamR_Ca2_CD_PP2B
   rate = Spine * K_Cam_Ca_on * CamR_Ca1_C_PP2B * Ca
309. Ca binding to CamR_Ca1_D_PP2B site A : CamR_Ca1_D_PP2B + Ca => CamR_Ca2_AD_PP2B
   rate = Spine * K_Cam_Ca_on * CamR_Ca1_D_PP2B * Ca
310. Ca binding to CamR_Ca1_D_PP2B site B : CamR_Ca1_D_PP2B + Ca => CamR_Ca2_BD_PP2B
   rate = Spine * K_Cam_Ca_on * CamR_Ca1_D_PP2B * Ca
311. Ca binding to CamR_Ca1_D_PP2B site C : CamR_Ca1_D_PP2B + Ca => CamR_Ca2_CD_PP2B
   rate = Spine * K_Cam_Ca_on * CamR_Ca1_D_PP2B * Ca
312. Ca dissociating from CamR_Ca2_AB_PP2B site A : CamR_Ca2_AB_PP2B => CamR_Ca1_B_PP2B + Ca
   rate = Spine * K_CamR_Ca_A_off * CamR_Ca2_AB_PP2B
313. Ca dissociating from CamR_Ca2_AB_PP2B site B : CamR_Ca2_AB_PP2B => CamR_Ca1_A_PP2B + Ca
   rate = Spine * K_CamR_Ca_B_off * CamR_Ca2_AB_PP2B
314. Ca dissociating from CamR_Ca2_AC_PP2B site A : CamR_Ca2_AC_PP2B => CamR_Ca1_C_PP2B + Ca
   rate = Spine * K_CamR_Ca_A_off * CamR_Ca2_AC_PP2B
315. Ca dissociating from CamR_Ca2_AC_PP2B site C : CamR_Ca2_AC_PP2B => CamR_Ca1_A_PP2B + Ca
   rate = Spine * K_CamR_Ca_C_off * CamR_Ca2_AC_PP2B
316. Ca dissociating from CamR_Ca2_AD_PP2B site A : CamR_Ca2_AD_PP2B => CamR_Ca1_D_PP2B + Ca
   rate = Spine * K_CamR_Ca_A_off * CamR_Ca2_AD_PP2B
317. Ca dissociating from CamR_Ca2_AD_PP2B site D : CamR_Ca2_AD_PP2B => CamR_Ca1_A_PP2B + Ca
   rate = Spine * K_CamR_Ca_D_off * CamR_Ca2_AD_PP2B
318. Ca dissociating from CamR_Ca2_BC_PP2B site B : CamR_Ca2_BC_PP2B => CamR_Ca1_C_PP2B + Ca
   rate = Spine * K_CamR_Ca_B_off * CamR_Ca2_BC_PP2B
319. Ca dissociating from CamR_Ca2_BC_PP2B site C : CamR_Ca2_BC_PP2B => CamR_Ca1_B_PP2B + Ca
   rate = Spine * K_CamR_Ca_C_off * CamR_Ca2_BC_PP2B
320. Ca dissociating from CamR_Ca2_BD_PP2B site B : CamR_Ca2_BD_PP2B => CamR_Ca1_D_PP2B + Ca
   rate = Spine * K_CamR_Ca_B_off * CamR_Ca2_BD_PP2B
321. Ca dissociating from CamR_Ca2_BD_PP2B site D : CamR_Ca2_BD_PP2B => CamR_Ca1_B_PP2B + Ca
   rate = Spine * K_CamR_Ca_D_off * CamR_Ca2_BD_PP2B
322. Ca dissociating from CamR_Ca2_CD_PP2B site C : CamR_Ca2_CD_PP2B => CamR_Ca1_D_PP2B + Ca
   rate = Spine * K_CamR_Ca_C_off * CamR_Ca2_CD_PP2B
323. Ca dissociating from CamR_Ca2_CD_PP2B site D : CamR_Ca2_CD_PP2B => CamR_Ca1_C_PP2B + Ca
   rate = Spine * K_CamR_Ca_D_off * CamR_Ca2_CD_PP2B
324. Ca binding to CamR_Ca2_AB_PP2B site C : CamR_Ca2_AB_PP2B + Ca => CamR_Ca3_ABC_PP2B
   rate = Spine * K_Cam_Ca_on * CamR_Ca2_AB_PP2B * Ca
325. Ca binding to CamR_Ca2_AB_PP2B site D : CamR_Ca2_AB_PP2B + Ca => CamR_Ca3_ABD_PP2B
   rate = Spine * K_Cam_Ca_on * CamR_Ca2_AB_PP2B * Ca
326. Ca binding to CamR_Ca2_AC_PP2B site B : CamR_Ca2_AC_PP2B + Ca => CamR_Ca3_ABC_PP2B
   rate = Spine * K_Cam_Ca_on * CamR_Ca2_AC_PP2B * Ca
327. Ca binding to CamR_Ca2_AC_PP2B site D : CamR_Ca2_AC_PP2B + Ca => CamR_Ca3_ACD_PP2B
   rate = Spine * K_Cam_Ca_on * CamR_Ca2_AC_PP2B * Ca
328. Ca binding to CamR_Ca2_AD_PP2B site B : CamR_Ca2_AD_PP2B + Ca => CamR_Ca3_ABD_PP2B
   rate = Spine * K_Cam_Ca_on * CamR_Ca2_AD_PP2B * Ca
329. Ca binding to CamR_Ca2_AD_PP2B site C : CamR_Ca2_AD_PP2B + Ca => CamR_Ca3_ACD_PP2B
   rate = Spine * K_Cam_Ca_on * CamR_Ca2_AD_PP2B * Ca
330. Ca binding to CamR_Ca2_BC_PP2B site A : CamR_Ca2_BC_PP2B + Ca => CamR_Ca3_ABC_PP2B
   rate = Spine * K_Cam_Ca_on * CamR_Ca2_BC_PP2B * Ca
331. Ca binding to CamR_Ca2_BC_PP2B site D : CamR_Ca2_BC_PP2B + Ca => CamR_Ca3_BCD_PP2B
   rate = Spine * K_Cam_Ca_on * CamR_Ca2_BC_PP2B * Ca
332. Ca binding to CamR_Ca2_BD_PP2B site A : CamR_Ca2_BD_PP2B + Ca => CamR_Ca3_ABD_PP2B
   rate = Spine * K_Cam_Ca_on * CamR_Ca2_BD_PP2B * Ca
333. Ca binding to CamR_Ca2_BD_PP2B site C : CamR_Ca2_BD_PP2B + Ca => CamR_Ca3_BCD_PP2B
   rate = Spine * K_Cam_Ca_on * CamR_Ca2_BD_PP2B * Ca
334. Ca binding to CamR_Ca2_CD_PP2B site A : CamR_Ca2_CD_PP2B + Ca => CamR_Ca3_ACD_PP2B
   rate = Spine * K_Cam_Ca_on * CamR_Ca2_CD_PP2B * Ca
335. Ca binding to CamR_Ca2_CD_PP2B site B : CamR_Ca2_CD_PP2B + Ca => CamR_Ca3_BCD_PP2B
   rate = Spine * K_Cam_Ca_on * CamR_Ca2_CD_PP2B * Ca
336. Ca dissociating from CamR_Ca3_ABC_PP2B site A : CamR_Ca3_ABC_PP2B => CamR_Ca2_BC_PP2B + Ca
   rate = Spine * K_CamR_Ca_A_off * CamR_Ca3_ABC_PP2B
337. Ca dissociating from CamR_Ca3_ABC_PP2B site B : CamR_Ca3_ABC_PP2B => CamR_Ca2_AC_PP2B + Ca
   rate = Spine * K_CamR_Ca_B_off * CamR_Ca3_ABC_PP2B
338. Ca dissociating from CamR_Ca3_ABC_PP2B site C : CamR_Ca3_ABC_PP2B => CamR_Ca2_AB_PP2B + Ca
   rate = Spine * K_CamR_Ca_C_off * CamR_Ca3_ABC_PP2B
339. Ca dissociating from CamR_Ca3_ABD_PP2B site A : CamR_Ca3_ABD_PP2B => CamR_Ca2_BD_PP2B + Ca
   rate = Spine * K_CamR_Ca_A_off * CamR_Ca3_ABD_PP2B
340. Ca dissociating from CamR_Ca3_ABD_PP2B site B : CamR_Ca3_ABD_PP2B => CamR_Ca2_AD_PP2B + Ca
   rate = Spine * K_CamR_Ca_B_off * CamR_Ca3_ABD_PP2B
341. Ca dissociating from CamR_Ca3_ABD_PP2B site D : CamR_Ca3_ABD_PP2B => CamR_Ca2_AB_PP2B + Ca
   rate = Spine * K_CamR_Ca_D_off * CamR_Ca3_ABD_PP2B
342. Ca dissociating from CamR_Ca3_ACD_PP2B site A : CamR_Ca3_ACD_PP2B => CamR_Ca2_CD_PP2B + Ca
   rate = Spine * K_CamR_Ca_A_off * CamR_Ca3_ACD_PP2B
343. Ca dissociating from CamR_Ca3_ACD_PP2B site C : CamR_Ca3_ACD_PP2B => CamR_Ca2_AD_PP2B + Ca
   rate = Spine * K_CamR_Ca_C_off * CamR_Ca3_ACD_PP2B

This is Li2012 Calcium mediated synaptic plasticity (BioModels BIOMD0000000628).

Organism: Mammalia
Publication: PMID 22962589
Annotated as: KEGG ko04720, Reactome REACT_9053.2, GO:1900271, GO:1900452, GO:0048167

Li2012 Calcium mediated synaptic plasticity
This model is an extension of BIOMD0000000183.
This model is described in the article:
Calcium input frequency, duration and amplitude differentially modulate the relative activation of calcineurin and CaMKII.
Li L, Stefan MI, Le Novère N.
PLoS ONE 2012; 7(9): e43810
Abstract:
NMDA receptor dependent long-term potentiation (LTP) and long-term depression (LTD) are two prominent forms of synaptic plasticity, both of which are triggered by post-synaptic calcium elevation. To understand how calcium selectively stimulates two opposing processes, we developed a detailed computational model and performed simulations with different calcium input frequencies, amplitudes, and durations. We show that with a total amount of calcium ions kept constant, high frequencies of calcium pulses stimulate calmodulin more efficiently. Calcium input activates both calcineurin and Ca(2+)/calmodulin-dependent protein kinase II (CaMKII) at all frequencies, but increased frequencies shift the relative activation from calcineurin to CaMKII. Irrespective of amplitude and duration of the inputs, the total amount of calcium ions injected adjusts the sensitivity of the system to calcium input frequencies. At a given frequency, the quantity of CaMKII activated is proportional to the total amount of calcium. Thus, an input of a small amount of calcium at high frequencies can induce the same activation of CaMKII as a larger amount, at lower frequencies. Finally, the extent of activation of CaMKII signals with high calcium frequency is further controlled by other factors, including the availability of calmodulin, and by the potency of phosphatase inhibitors. (part 2 of 4)